Caption: (a) Heatmap (average linkage hierarchical clustering with a Euclidian correlation distance matrix) of the amino acids (AAs) and glucosinolates (GLSs) identified in the leaves of savoy cabbage (Brassica oleracea convar. capitata var. sabauda) of C: control, D: drought-stressed (for the whole duration of the experiment) and F: soil-flooded plants (drought stress with subsequent soil flooding, followed by a potential recovery phase) at the three harvest time points (T1, T2, and T3). A higher concentration of a metabolite in a stress group relative to the corresponding control plants is shown in yellow, a lower concentration is shown in blue. Grey and crossed-out boxes indicate metabolites that were not present in at least 50% of the replicates in that group, asterisks show significant differences between the groups (* p < 0.05, ** p < 0.01, Mann–Whitney U-test, n = 6). Abbreviations are given in ; (b) metabolic pathway map of the identified metabolites (black font), with the changes in metabolite concentration in the different treatment groups compared to the control group depicted in the color-coded heatmap stripes (order of stripes indicated in insert in the center top). Dashed lines indicate intermediates. Additional abbreviations are given in the top right box. (b) is based on the metabolic map designed by R. Schweiger [,].
Paper: Drought and Subsequent Soil Flooding Affect the Growth and Metabolism of Savoy Cabbage. Alessa Barber, et al. Int J Mol Sci. 2021 Dec;22(24):13307. PMC8705109, F5
Pathway figure: Drought and Subsequent Soil Flooding Affect the Growth and Metabolism of Savoy Cabbage
